Organism: Kluyveromyces lactis (strain ATCC 8585 / CBS 2359 / DSM 70799 / NBRC 1267 / NRRL Y-1140 / WM37) (Yeast) (Candida sphaerica)

Member: Serine hydroxymethyltransferase, mitochondrial, gene SHM1 (KLLA0F01210g), UniProt Q6CLQ5, EC 2.1.2.1
  (6R)-5,10-methylene-5,6,7,8-tetrahydrofolate + glycine + H2O = (6S)-5,6,7,8-tetrahydrofolate + L-serine [RHEA:15481]
  Cofactors: pyridoxal 5'-phosphate
  Location: Mitochondrion
  Function: Interconversion of serine and glycine.

Pathway: tetrahydrofolate interconversion (one-carbon metabolism) in Kluyveromyces lactis (strain ATCC 8585 / CBS 2359 / DSM 70799 / NBRC 1267 / NRRL Y-1140 / WM37) (Yeast) (Candida sphaerica).
